# peptide antigen
Type: small molecule
Organism: Homo sapiens
Identifier: CHEBI:166824

Curated causal relations that act on it:
1. CTSS (Cathepsin S) up-regulates the quantity of peptide antigen (small molecule) by chemical modification.
  Evidence (PMID 31810556; Homo sapiens): Within the phagosome, the internalized antigens are partially degraded by Cathepsin S and the GILT complex, a necessary step for further export to cytosol.
2. ERAP1 (Endoplasmic reticulum aminopeptidase 1) up-regulates the quantity of peptide antigen (small molecule) by chemical modification.
  Evidence (PMID 31810556; Homo sapiens): While peptides loaded onto MHC class I molecules are 8–11 amino acid residues long (a restriction based on the size and conformation of the peptide-binding groove of MHC class I molecules), peptides translocated by TAP can be significantly longer. These peptides will be trimmed to the correct length by ERAP-1.
3. ERAP2 (Endoplasmic reticulum aminopeptidase 2) up-regulates the quantity of peptide antigen (small molecule) by chemical modification.
  Evidence (PMID 15908954; Homo sapiens): The generation of many HLA class I peptides entails a final trimming step in the endoplasmic reticulum that, in humans, is accomplished by two 'candidate' aminopeptidases   We show here that one of these, ERAP1, was unable to remove several N-terminal amino acids that were trimmed efficiently by the second enzyme, ERAP2.
4. IFI30 (Gamma-interferon-inducible lysosomal thiol reductase) up-regulates the quantity of peptide antigen (small molecule) by chemical modification.
  Evidence (PMID 31810556; Homo sapiens): Within the phagosome, the internalized antigens are partially degraded by Cathepsin S and the GILT complex, a necessary step for further export to cytosol.
5. NPEPPS (Puromycin-sensitive aminopeptidase) up-regulates the quantity of peptide antigen (small molecule) by chemical modification.
  Evidence (PMID 11062501; Homo sapiens): The proteasome generates exact major histocompatibility complex (MHC) class I ligands as well as NH2-terminal-extended precursor peptides  We performed in vitro peptide digests using recombinant PSA   PSA behaved exclusively as an aminopeptidase  BH and PSA act as complementary and redundant systems responsible for the final trimming of the correct NH2 terminus.
6. oligopeptide (small molecule) up-regulates the quantity of peptide antigen (small molecule) as its precursor.
  Evidence (PMID 31810556; Homo sapiens): Within the phagosome, the internalized antigens are partially degraded by Cathepsin S and the GILT complex, a necessary step for further export to cytosol.
  Evidence (PMID 31810556; Homo sapiens): While peptides loaded onto MHC class I molecules are 8–11 amino acid residues long (a restriction based on the size and conformation of the peptide-binding groove of MHC class I molecules), peptides translocated by TAP can be significantly longer. These peptides will be trimmed to the correct length by ERAP-1.